Pathway figure: HCV life cycle and involved Rab proteins
Paper: Relevance of Rab Proteins for the Life Cycle of Hepatitis C Virus. Fabian Elgner, et al. Front Cell Dev Biol. 2018;6:166. PMC6288913, F1
Candidate Homo sapiens genes, from OCR of the figure and alias matching: EGF, EPHA2, LDLR, CD81, EGFR, CLDN1, RAB3D, RAB11A, RAB27A, RAB7A, RAB8B, RAB13, RAB23, RAB32, RAB1B, RAB18
Candidate Mus musculus genes, from OCR of the figure and alias matching: Egf, Epha2, Ldlr, Cd81, Egfr, Cldn1, Rab3d, Rab11a, Rab27a, Rab8b, Rab13, Rab23, Rab32, Rab9, Rab1b, Rab18, Rab5a

Caption: Schematic model of the HCV life cycle and involved Rab proteins. The entry of the HCV lipoviroparticles (LVPs) occurs in a coordinated way by binding of the LVPs to specific (co)receptors. The LVPs initially bind to heparan sulfate proteoglycans (HSPG) and the low density-lipoprotein receptor (LDLR) resulting in a local accumulation. After binding to scavenger receptor class B member 1 (SR-BI) a conformational change of E2 enables the binding to CD81 which then activates signal transduction via the epidermal growth factor receptor (EGFR). The LVP-loaded CD81 migrates by lateral diffusion to the tight junctions (TJ) where interaction with the TJ proteins occluding (OCLN) and claudin-1 (CLDN1) takes place and the LVPs are internalized via clathrin mediated endocytosis [Additional (co)receptors are: L-SIGN, DC-SIGN, ephidrin type A receptor 2 (EPHA2), Niemann-Pick C1-like receptor 1 (NPC1L1) and transferrin receptor (TnfR)]. After maturation of early endosomes to late endosomes the release of the viral nucleocapsid into the cytoplasm occurs in a pH-dependent manner. Hereby, Rab5A is required for acidification as it transports the vacuolar (H+)-ATPase (V-ATPase) ATP6v0a1 from the trans-Golgi (TGN) network toward endocytotic vesicles. The trafficking from early to late endosomes and finally lysosomes for degradation is regulated by Rab5 and Rab7. The TJ proteins OCLN and CLDN1 are recycled under control of Rab13. The uncoated positive-strand RNA is transported to the rough endoplasmic reticulum (ER) where it serves as template for the viral polyprotein synthesis. HCV infection leads to a massive rearrangement of intracellular ER derived membranes leading to the formation of a specific microenvironment, the membranous web (MW). The MW consists of double-membrane vesicles (DMVs) and multi-membrane vesicles (MMVs) embedded in a membranous matrix where HCV replication occurs in replication complexes (RCs). Rab5A and Rab7 are associated with the RCs. Another Rab protein that controls HCV replication is Rab27a. HCV assembly occurs in close proximity to the RCs. Replication and assembly sites are linked via cLDs. The Rab GTPases Rab18 and Rab32 are involved in HCV particle assembly by tethering LDs toward ER derived membranes and facilitating the trafficking of HCV Core and NS5A toward membrane structures involved in particle assembly. The exact mechanism of LVP release remains enigmatic. There is growing evidence that viral particles are released via the endosomal pathway rather than the canonical secretory route. This novel pathway includes the Rab1b-dependent transport of HCV particles through the Golgi compartment. Here, the Rab proteins Rab8b, 13, 23, 32, 33 are involved. Rab11a, a classical marker for recycling endosomes further directs the particles toward late endosomes (Rab7a-dependent) where the particles are sorted either for release by fusion of multivesicular bodies (MVBs) with the plasma membrane (Rab9a and Rab7a-dependent) in parallel to the release of exosomes (Rab3d- and Rab27a-dependent) or for autolysosomal degradation. For this, Rab9 together with TIP47 is required.
